Sunitinib (part 1 of 2)
Homo sapiens, Comparative Toxicogenomics Database, MeSH D000077210

Sunitinib results in increased expression of mRNA:
- A1BG, AACS, AAK1, AARS1, AASDH, ABCA3, ABCB6, ABCC10, ABCC4, ABCC5, ABCC8, ABCC9, ABCD4, ABCE1, ABCG1, ABHD1, ABHD10, ABHD14B, ABHD6, ABI2, ABITRAM, ABLIM2, ABLIM3, ABR, ABRAXAS1, ABT1, ABTB3, ACACA, ACAP1, ACAT2, ACBD3, ACBD5, ACER2, ACER3, ACLY, ACOT1, ACP1, ACSF2, ACSL3, ACSS1, ACSS2, ACTG1P4, ACVR2A, ACVR2B, ADAM1A, ADAMTS15, ADARB1, ADAT3, ADCY2, ADCY6, ADCY8, ADD3, ADGRG2, ADGRL2, ADM, ADO, ADORA2A, ADORA2B, ADPRS, ADRA1B, ADRA2B, ADRA2C, ADRB1, ADRB2, ADSL, ADSS2, AEBP2, AFAP1L1, AFDN, AFF1, AFF2, AFF3, AFTPH, AGAP1, AGAP3, AGO3, AGPAT2, AGTRAP, AHCTF1, AHCYL1, AHCYL2, AHDC1, AHNAK2, AIP, AIRIM, AJM1, AK4, AKAP12, AKAP17A, AKNA, AKTIP, ALCAM, ALDH1L2, ALDH2, ALDH3B1, ALDOA, ALG2, ALG5, ALKBH3, ALKBH5, ALOX5, AMFR, AMIGO2, AMN1, AMOTL2, AMZ2P1, ANAPC16, ANKAR, ANKFY1, ANKMY1, ANKRD11, ANKRD13A, ANKRD13B, ANKRD24, ANKRD26, ANKRD27, ANKRD29, ANKRD37, ANKRD40, ANKRD44, ANKRD49, ANKRD9, ANKZF1, ANTXR2, ANXA2P1, ANXA2P2, ANXA3, AOPEP, AP1AR, AP1G2, AP1M1, AP1S1, AP2A2, AP3D1, AP3M2, AP3S1, APBA1, APBB2, APC2, APH1A, APH1B, API5, APLF, APOC1, APOM, APPBP2, APPL1, APRG1, APRT, APTR (PMID 31533062)
- AREL1, ARFGEF1, ARFGEF2, ARFGEF3, ARG2, ARGLU1, ARHGAP12, ARHGAP21, ARHGAP23, ARHGAP28, ARHGAP29, ARHGAP32, ARHGAP35, ARHGAP42, ARHGAP5, ARHGAP9, ARHGEF19, ARHGEF2, ARHGEF28, ARHGEF37, ARID3A, ARID3B, ARK2C, ARK2N, ARL10, ARL4A, ARL4C, ARL6, ARL8A, ARL8B, ARMC1, ARMC2, ARMC8, ARMH1, ARPC3, ARRDC1-AS1, ARRDC2, ARRDC3-AS1, ASAP2, ASB11, ASCC1, ASIC1, ASIC3, ASNS, ASNSD1, ASPRV1, ASS1, ASTN2, ATE1, ATF3, ATF4, ATF5, ATG101, ATG14, ATG2B, ATL3, ATM, ATMIN, ATP13A2, ATP1A3, ATP23, ATP2A3, ATP2B1, ATP5MGL, ATP6AP1, ATP6AP1L, ATP6AP2, ATP6V0A2, ATP6V0D1, ATP6V0E2-AS1, ATP6V1C1, ATP6V1G1, ATPSCKMT, ATXN2L, AUP1, AURKC, AVL9, AXIN1, AZI2, B3GALNT2, B3GALT6, B4GALNT3, B4GALT1, BABAM2, BACE1, BACH2, BAGE2, BAIAP2L2, BANP, BAZ1B, BAZ2A, BBIP1, BBOF1, BBS2, BBS7, BCAN, BCAP31, BCAS4, BCAT1, BCDIN3D-AS1, BCL2, BCL2L11, BCL7B, BCLAF3, BDP1, BEST1, BET1, BHLHE40, BHLHE41, BHMT, BICD1, BICDL1, BICRAL, BIRC2, BKGD, BLTP1, BLTP2, BLTP3A, BLVRB, BMAL1, BMF, BMI1, BMP2, BMP2K, BMPR2, BMS1P2, BNIP2, BNIP3, BNIP3L, BOD1, BORCS6, BORCS8, BRD1, BRD10, BRD3OS, BRD4, BRI3, BRI3BP, BRICD5, BRINP1, BRPF3, BRSK2, BTBD10, BTBD6, BTBD9, BTF3L4, BTG1, BTK, BUD31, C11orf21 (PMID 31533062)
- C11orf58, C14orf119, CLMB, C16orf96, C17orf100, C17orf67, C19orf44, C1GALT1, C1orf174, C1orf21, C1orf53, C1orf74, C1QTNF1, C1QTNF3, C1QTNF6, TSLIG2, C2orf68, C2orf72, C3orf52, C6orf120, C6orf62, C7orf25, C8orf58, C9orf163, C9orf78, CA5B, CA5BP1, CA8, CABLES1, CACNA1H, CACNA1S, CACNA2D1, CACNB1, CACNG4, CAD, CADPS2, CAMK1D, CAMK2N1, CAMK4, CAMKK1, CAMLG, CAMSAP1, CAMSAP2, CAMSAP3, CAMTA1, CANX, CAPG, CAPN10, CAPN7, CAPS, CAPS2, CARD19, CARF, CARS1, CASK, CASKIN1, CASP7, CATSPER2P1, CATSPERG, CBARP, CBFA2T2, CBLB, CBLN1, CBLN3, CBS, CBX4, CC2D1A, CC2D1B, CCDC127, CCDC136, CCDC149, CCDC157, CCDC163, CCDC174, CCDC183, CCDC183-AS1, CCDC184, CCDC18-AS1, CCDC24, CCDC57, CCDC59, CCDC69, CCDC7, CCDC71, CCDC71L, CCDC78, CCDC82, CCDC85B, CCDC86, CCDC92, CCDC93, CCM2, CCNB1IP1, CCND2, CCNG1, CCNI, CCNQ, CCPG1, CCSER2, CCT2, CCT6A2P, CCZ1P-OR7E38P, CD226, CD274, CD47, CD55, CD63, CD68, CD81, CDADC1, CDAN1, CDC14A, CDC23, CDC34, CDC42BPA, CDC42BPB, CDC42EP1, CDC42SE2, CDCA4, CDH4, CDH7, CDHR1, CDHR5, CDK10, CDK18, CDK4, CDK8, CDK9, CDKL2, CDKL3, CDKN1A, CDKN2AIP, CDR1, CDRT15P1, CDS1, CDS2, CDV3, CDYL, CEACAM19, CEBPA, CEBPB, CEBPG, CEMP1, CEND1, CEP104, CEP112, CEP164, CEP170B, CEP250, CEP44 (PMID 31533062)
- CEP57, CEP63, CEP85L, CEPT1, CERT1, CES2, CFAP251, CFAP36, CFAP418, CFAP68, CFAP69, CFAP70, CFAP97, CFL1P1, CGGBP1, CGRRF1, CHAC1, CHCHD10, CHCHD7, CHD1L, CHKA, CHMP4C, CHMP5, CHORDC1, CHP1, CHPT1, CHRM3, CHRM4, CHST1, CHST11, CHST3, CHSY1, CHUK, CIAO2B, CIC, CIDECP1, CISH, CIZ1, CKLF, CLASP2, CLCN3, CLCN4, CLCN6, CLCN7, CLDN1, CLDN12, CLDN22, CLDN24, CLDN9, CLEC4A, CLIP1, CLIP2, CLK1, CLK3, CLK4, CLN5, CLOCK, CLP1, CLPTM1L, CLTA, CLTCL1, CMKLR2, CMSS1, CMTM4, CMTM8, CMTR2, CNBP, CNIH4, CNKSR2, CNNM1, CNOT10, CNOT7, CNTLN, COBLL1, COG1, COG2, COG3, COG5, COL13A1, COL19A1, COL7A1, COLEC12, COLGALT2, COMMD2, COMMD6, COMT, COP1, COPG2, COQ7, CORO1B, CORO1C, CORO7, CORT, COX15, COX17, COXFA4L2, CPEB1, CPEB3, CPNE3, CPNE4, CPOX, CPSF4, CPTP, CPZ, CRBN, CREB3L1, CREBL2, CREBRF, CREM, CRIM1, CRIP3, CRNDE, CROCC, CRPPA, CRTC3, CRY1, CRYM, CSK, CSNK1A1, CSNK1D, CSNK1E, CSNK1G2, CSNK2A2, CSPP1, CSRNP1, CSRNP2, CSTB, CTC1, CTDNEP1, CTDP1, CTDSP1, CTDSP2, CTDSPL, CTH, CTIF, CTNNA1, CTNS, CTRL, CTTNBP2, CTU2, CUL4B, CUL7, CUTA, CUTC, CXCL16, CYB5A, CYB5R3, CYB5R5, CYBRD1, CYP20A1 (PMID 31533062)
- CYP2U1, CYP46A1, CYP4V2, CYP51A1, CYSRT1, CYTH3, CZIB, DAB2IP, DAGLB, DAPK2, DARS1, DAZAP2, DCAF10, DCAF16, DCAF17, DCAF6, DCP1B, DCP2, DCPS, DCST2, DCTD, DDB2, DDHD2, DDIT3, DDIT4, DDN, DDR2, DDTL, DDX17, DDX18, DDX21, DDX41, DDX49, DDX51, DDX56, DENND10, DENND1A, DENND4B, DEPP1, DERL3, DESI2, DGCR6, DGKD, DGKE, DHCR24, DHCR7, DHFR2, DHRS3, DHRS4, DHRSX, DHX32, DHX33, DHX37, DICER1, DIDO1, DIP2C, DLGAP1-AS1, DLGAP4, DMAC2L, DMC1, DMGDH, DMRTA1, DNAAF4, DNAH1, DNAH11, DNAH14, DNAI4, DNAJA3, DNAJB1, DNAJB11, DNAJB7, DNAJB9, DNAJC13, DNAJC3, DND1, DNHD1, DNLZ, DNM2, DOCK11, DOCK3, DOCK6, DOK5, DOT1L, DPH1, DPH3, DPH3P1, DPH7, DPM1, DPM3, DPP7, DPY19L1, DPY19L1P1, DR1, DRAM1, DRC3, DSC2, DSEL, DSG2, DSTN, DTD1, DTX2, DUS1L, DUSP12, DUSP14, DUSP18, DUSP22, DUSP4, DUSP6, DUSP7, DVL1, DXO, DYM, DYNC2I1, DYRK1A, DYRK3, DZANK1, E2F4, E2F6, EBAG9, EBP, ECE1, ECI1, ECPAS, EDA2R, EDEM1, EDRF1, EEA1, EEF1A1, EEF2, EFCAB14, EFEMP2, EFHC1, EFHD1, EFL1, EFNA3, EFNA4, EFNB2, EFR3A, EGFL8, EGLN1, EGLN3, EGR2, EI24, EID2B, EID3, EIF1, EIF2A, EIF2B3, EIF2S2, EIF2S3 (PMID 31533062)
- EIF3B, EIF3D, EIF3E, EIF3H, EIF3I, EIF4B, EIF4E3, EIF4EBP1, EIF4EBP3, EIF4G3, EIF5, ELAPOR2, ELAVL1, ELF4, ELK4, ELMO1, ELMO3, ELOA3BP, ELOVL4, ELP2, EMC7, EMG1, ENDOD1, ENO1, ENO2, ENOPH1, ENPP1, ENTPD4, ENTPD5, ENTR1, ENTREP1, EOLA2, EP300, EP400, EPB41, EPB41L4A, EPB41L5, EPC2, EPG5, EPHA3, EPHA4, EPHA5, EPHA7, EPHB3, EPM2A, EPM2AIP1, EPRS1, ERAP1, ERG28, ERGIC1, ERI1, ERICH1, ERLIN2, ERMAP, ERMARD, ERO1A, ERO1B, ERP29, ERVK13-1, ESF1, ESR1, ESRP1, ESYT2, ESYT3, ETF1, ETV3, ETV5, EXD2, EXD3, EXOSC3, EXOSC8, EXT1, F3, FADD, FAHD1, FAM114A2, FAM117A, FAM117B, SIRAL2, FAM120AOS, FAM120C, FAM131C, FAM133B, FAM135A, FAM162A, FAM167A, FAM193B, FAM199X, FAM20C, MIMS1, FAM220A, FAM222A, FAM228B, FAM234B, FAM50A, FAM66A, FAM66C, FAM76A, SACK1B, SACK1G, FAM86C2P, FAM86EP, FAM86HP, FAM91A1, FANCE, FARSA, FARSB, FASN, FASTK, FAT3, FAT4, FAU, FBLIM1, FBLL1, FBLN2, FBRS, FBXL12, FBXL14, FBXL2, FBXL3, FBXL4, FBXL6, FBXO11, FBXO15, FBXO17, FBXO2, FBXO27, FBXO31, FBXO32, FBXO33, FBXO38, FBXO40, FBXO42, FBXO45, FBXO46, FBXO48, FBXO9, FBXW11, FBXW5, FBXW8, FBXW9, FDFT1, FDPS, FEM1A, FEM1B, FEM1C, FER, FERMT2, FERMT3, FEZ1 (PMID 31533062)
- FGF10, FGF11, FGF13, FGF9, FGFR1OP2, FGGY, FHIP1A, FHIT, FIBIN, FICD, FIG4, FIP1L1, FKBP2, FKSG29, FKTN, FLAD1, FLCN, FLII, FLNC, FLRT3, FLVCR1, FLVCR2, FMNL2, FMNL3, FN3K, FNBP1L, FNIP2, FNTA, FOXJ3, FOXK1, FOXK2, FOXN2, FOXN3, FOXN3-AS1, FOXO3B, FOXP4, FRAT1, FREY1, FRG1HP, FRG1JP, FRMD3, FRS2, FSCN2, FSD1, FSD1L, FTH1, FUBP3, FUT1, FXYD5, FYCO1, FYN, FYTTD1, FZD1, FZD4, FZD7, FZD9, G0S2, G6PD, GAA, GAB3, GABPB1, GABPB1-IT1, GABPB2, GABRQ, GADD45A, GALK2, GALNS, GALNT17, GALNT18, GAN, GANC, GAPDH, GAREM1, GARIN5A, GARNL3, GARS1, GATAD2A, GCC1, GCFC2, GCH1, GCLC, GCLM, GCSH, GCSHP3, GDAP2, GDF1, GDF15, GEMIN5, GFPT1, GHITM, GHRLOS, GID4, GIT1, GLI2, GLIS2, GLOD4, GLS2, GLTP, GLTPD2, GLUL, GMCL1, GMFB, GNA12, GNA13, GNAS, GNB1L, GNB3, GNB5, GNG7, GNL1, GNPDA1, GNPTG, GNS, GOLGA1, GOLGA2P10, GOLGA2P5, GOLGA4, GOLGA5, GOLGB1, GON4L, GOPC, GORAB, GOSR1, GOT1, GPAM, GPAT3, GPBP1, GPCPD1, GPHN, GPNMB, GPR146, GPR158, GPR173, GPR180, GPR21, GPR61, GPR78, GPRC5B, GPRIN3, GPT2, GPX8, GRAMD1A, GRB10, GRIK2, GRINA, GRK3, GRK4, GRK5, GRK6, GRPEL2 (PMID 31533062)
- GRPR, GSDME, GSTT2, GTF2H2B, GTF2IRD1, GTF3A, GTF3C4, GTPBP2, GTPBP3, GUF1, GUSBP11, GUSBP14, GUSBP15, GUSBP2, GUSBP4, GYPC, GZF1, H1-0, H1-10, H2AC25, H2BC20P, H2BC26, H3-4, HAGHL, HARBI1, HAX1, HCFC2, HCG18, HCN1, HCN2, HCN3, HDAC3, HDAC4, HDAC7, HDLBP, HEATR1, HEATR3, HECA, HECTD1, HECTD2, HECTD3, HECTD4, HEG1, HELB, HEMK1, HEMK2, HERC2P3, HERC2P4, HERC2P7, HERC5, HERPUD1, HERPUD2, HES6, HEXD, HEXIM2, HIC2, HID1, HIF3A, HILPDA, HINFP, HINT2, HINT3, HIPK1, HK2, HLA-B, HLA-E, HLCS, HMGCL, HMGCR, HMOX1, HNRNPA0, HNRNPA1L2, HOOK1, HOOK3, HPS4, HRK, HS1BP3, HS6ST1, HSD17B1, HSD17B14, HSD17B7, HSD17B7P2, HSDL1, HSF1, HSF2BP, HSPA13, HSPA14, HSPA1L, HSPA5, HSPA6, HSPA9, HSPB6, HSPBAP1, HSPD1, HSPH1, HTR1B, HTRA1, HYOU1, IARS1, ICE1, ICOSLG, ID1, ID2, ID3, ID4, IDE, IDH1, IDH3B, IDI1, IDNK, IER5L, IFFO2, IFI30, IFITM10, IFRD2, IFT52, IGBP1, IGDCC3, IGDCC4, IGF1R, IGF2R, IGFBP3, IGFBPL1, IGSF11, IKBIP, IKBKB, IKZF5, IL17B, IL32, ILF3, IMP3, IMP4, IMPDH1, IMPDH2, INCA1, ING3, INHBE, INKA1, INO80, INPP5A, INPP5B, INPP5D, INPP5E, INPP5K, INSIG1, INSIG2, INTS14, INTS15, INTS6, INTS6L (PMID 31533062)
- IP6K3, IPO13, IPO4, IPO5, IQCB1, IQCK, IRAK1, IRAK1BP1, IREB2, IRF2BP1, IRF2BP2, IRS1, IRS2, ISL2, ITGA3, ITGA5, ITGA9, ITGB1BP1, ITPKA, ITPKC, ITPR1, ITPRID2, ITPRIP, ITSN2, IVNS1ABP, JADE3, JAK1, JAKMIP2, JCAD, JDP2, JMJD4, JMY, JOSD1, JRKL, JTB, JUP, KANK1, KANSL1, KANSL1-AS1, KANSL1L, KAT2A, KAT5, KAT8, KC6, KCMF1, KCNA5, KCNG1, KCNJ11, KCNJ2, KCNJ2-AS1, KCNJ3, KCNJ5, KCNK3, KCNQ3, KCNQ4, KCNT2, KCTD13, KCTD15, KCTD18, KCTD19, KCTD20, KCTD8, KDM1B, KDM2B, KDM3A, KDM4A, KDM4C, KDM5A, KDM5C, KDM6B, KDM7A, KDSR, KIAA0513, KIAA1217, KIAA1328, KICS2, KIF1A, KIF1B, KIF27, KIF3A, KIF5C, KIF9, KIFAP3, KLC2, KLF11, KLF15, KLF16, KLF2, KLF3, KLF5, KLF7, KLHDC10, KLHDC7B, KLHL11, KLHL12, KLHL24, KLLN, KLRA1P, KMT2B, KMT2C, KNDC1, KNOP1, KPNA4, KRABD4, KRABD5, KRCC1, KRT10, KRT10-AS1, KRTCAP2, KSR1, KTN1, KYAT3, L3MBTL1, L3MBTL4, LAMA1, LAMA3, LAMB2, LAMP1, LAMP2, LAMP3, LAMTOR3, LANCL1, LARGE1, LARP6, LARS1, LASP1, LATS1, LBH, LCA5, LCMT1, LDHA, LDHAL6B, LDLR, LDLRAD3, LEF1, LEMD2, LENG8, LEPROTL1, LETMD1, LGALSL, LHPP, LHX8, LIME1, LIMK2, LIMS2, LIN54, LIN7A, LIN7C, LINC00158, LINC00205 (PMID 31533062)
- LINC00471, LINC00623, LINC00641, LINC00662, LINC00667, LINC01011, LINC01547, LINC01801, LINC01881, LINC02693, LIPG, LITAF, LLGL1, LLGL2, LMAN1, LMBRD1, LMBRD2, LONP1, LONRF1, LPCAT2, LPIN1, LPIN2, LPL, LRAT, LRP1, LRP12, LRP2BP, LRPPRC, LRRC1, LRRC24, LRRC27, LRRC37BP1, LRRC4, LRRC47, LRRC56, LRRC58, LRRC75A, LRRC75B, LRRC8D, LRRFIP1, LRRFIP2, LRRTM3, LRTOMT, LSG1, LSM14A, LSM5, LSS, LTAP1, LTN1, LUC7L, LYAR, LYPD6, LYRM1, LYRM9, LYSET, LYSMD3, LZIC, LZTFL1, M6PR, MACF1, MACIR, MACO1, MACROD1, MACROD2, MADD, MAF1, MAFB, MAFG, MAGEE1, MAGIX, MAIP1, MAK16, MAMDC4, MAMLD1, MAN1B1, MAN1C1, MAN2A1, MAN2A2, MAN2B2, MAN2C1, MANEAL, MANF, MAP1B, MAP1LC3B2, MAP2K1, MAP3K10, MAP3K13, MAP3K2, MAP3K7, MAP4K1, MAP4K3-DT, MAP4K5, MAP6, MAP6D1, MAPK13, MAPK14, MAPK6, MAPK7, MAPK8, MAPK9, MAPKAPK2, MAPKAPK5, MAPT, MARCHF11, MARCHF8, MARCKS, MARF1, MARK1, MARK2, MAX, MAZ, MBD6, MBLAC2, MBNL2, MBOAT1, MBOAT2, MBTD1, MBTPS2, MCC, MCF2L2, MCFD2, MCMBP, MCOLN1, MCOLN3, MCTS2, MDGA2, SAXO6, MDM2, MDM4, MDN1, ME1, ME2, MEA1, MED13L, MED23, MED28, MELTF, MET, METAP1D, METRNL, METTL1, METTL22, METTL25B, METTL26, METTL3, METTL4, MEX3C, MFAP2, MFAP3L, MFAP4 (PMID 31533062)
- MFHAS1, MFSD6, MGARP, MGAT3, MGLL, MIA2, MIA3, MIB1, MIB2, MICAL1, MICALL1, MICALL2, MICOS10, MICU3, MID2, MIER1, MIF4GD, MIGA1, MIIP, MILIP, MINDY3, MINK1, MIR1307, MIR210HG, MITD1, MKLN1, MKNK1, MKNK2, MKRN1, MKRN2, MKRN7P, MLST8, MMAA, MMAB, MN1, MNT, MOCOS, MORC3, MORC4, MORN1, MORN4, MOSPD1, MOSPD2, MPI, MPLKIP, MPRIP, MPV17, MRC2, MRM1, MROH1, MROH6, MROH7, MROH8, MRPL1, MRPL10, MRPL17, MRPL34, MRPL45, MRPL52, MRPS31P5, MRPS33, MRPS35, MRPS6, MRTO4, MSANTD3, MSI2, MSL1, MSMO1, MSTO2P, MT1E, MT1F, MT1H, MT1X, MTDH, MTFP1, MTFR1, MTG1, MTHFD2, MTHFR, MTHFSD, MTM1, MTMR1, MTMR12, MTMR3, MTO1, MTPAP, MTRNR2L2, MTRNR2L8, MTRR, MTSS2, MTX3, MUS81, MVD, MVK, MXI1, MYBBP1A, MYBPHL, MYC, MYCBP2, MYCL, MYH6, MYH9, MYLIP, MYNN, MYO10, MYO1E, MYO5A, MYO5B, MYO6, MYO9A, MYOT, MYPOP, MYSM1, N4BP1, N4BP2, N4BP2L2, NAA50, NAAA, NAB1, NAB2, NABP1, NACA, NADK2, NADSYN1, NAGLU, NAGPA-AS1, NAMPT, NANP, NANS, NAP1L1, NAPA, NAPB, NARS1, NARS2, NAT10, NAV3, NBAS, NBPF11, NBPF3, NBR2, NCKAP1, NCOA3, NCOA7, NCOR1, NCOR2, NCR3LG1, NCS1, NDOR1, NDRG1, NDRG4 (PMID 31533062)
- NDUFAF2, NDUFAF3, NECAB2, NECAP1, NECTIN3, NEDD9, NEFL, NEGR1, NEK5, NEK8, NELFA, NEO1, NEU1, NEURL1, NEURL2, NFAT5, NFE2L3, NFIA, NFKBID, NFKBIE, NFKBIL1, NFRKB, NFXL1, NFYB, NFYC, NGDN, NHEJ1, NIBAN1, NIFK, NIN, NINJ1, NIPSNAP3B, NKAIN2, NKAIN3, NKD2, NLK, NLN, NMNAT2, NMRK2, NOB1, NOC4L, NOL10, NOL11, NOL3, NOL4L, NOL9, NOP14, NOP14-AS1, NOP2, NOTCH1, NOTUM, NOX4, NOXA1, NOXO1, NPAS1, NPAS2, NPC1, NPEPPSP1, NPM1, NPR2, NPR3, NPRL3, NPTXR, NR1D2, NR2C2, NR2C2AP, NR2F2, NR3C1, NR3C2, NRG1, NRK, NRP2, NSD3, NSMAF, NSMCE3, NSUN2, NSUN5P1, NT5DC3, NTN4, NUAK2, NUDT12, NUDT18, NUDT19, NUFIP1, NUP133, NUP58, NUP62, NUPR1, NUS1, NVL, OAT, OCLNP1, OCRL, ODAD4, ODC1, OGFR, OGFRL1, OGT, OMA1, OPA3, OPLAH, OPTN, OR4F21, OR52H1, ORAI3, ORC5, OSBPL10, OSBPL2, OSBPL3, OSGIN1, OSGIN2, OVGP1, OXSM, P2RX1, P3H2, P4HA1, P4HA2, PABIR1, PABPC1, PABPC1L, PABPC3, PACC1, PACRG, PACRGL, PACS2, PACSIN2, PAGR1, PAIP2B, PAK1IP1, PALB2, PALM, PALM3, PALS2, PAM16, PAN3, PANK1, PANK2, PANK3, PAOX, PAPOLA, PAPOLB, PAPSS1, PAPSS2, PAQR6, PARD3, PARD3B, PARM1, PARP10, PARP12, PARP6 (PMID 31533062)
- PATL1, PAWR, PAX3, PAXBP1, PAXIP1, PBRM1, PCARE, PCBP2, PCDH19, PCDHAC1, PCDHGB5, PCED1A, PCF11, PCGF1, PCGF5, PCK2, PCMTD2, PCNP, PCNX3, PCSK4, PCSK7, PCYOX1L, PDCD10, PDCD2, PDCD2L, PDCD7, PDE3A, PDE4B, PDF, PDGFA, PDK1, PDK3, PDLIM7, PDP2, PDS5A, PDZD8, PEBP4, PELI2, PELI3, PEMT, PEPD, PER2, PEX10, PEX3, PFAS, PFDN2, PFKFB2, PFKFB3, PFKFB4, PFKM, PFKP, PGAP2, PGF, PGK1, PGM2L1, PGM3, PGPEP1, PHAF1, PHC1, PHC2, PHF21B, PHGDH, PHLDA1, PHLPP1, PHLPP2, PHOSPHO1, PHRF1, PI4KA, PI4KAP1, PI4KAP2, PIAS2, PICALM, PIDD1, PIEZO1, PIGA, PIGH, PIGL, PIGO, PIK3C2A, PIK3C2B, PIK3C3, PIK3CA, PIK3CD, PIK3R4, PIKFYVE, PIM3, PIP4K2C, PIP4P1, PIP4P2, PIP5K1B, PITPNB, PITPNC1, PITPNM2, PKD1P1, PKIB, PKM, PKN1, PKP4, PLA2G12A, PLA2G3, PLA2G4C, PLA2G6, PLAG1, PLAGL2, PLCB4, PLEKHA2, PLEKHA6, PLEKHA8, PLEKHG3, PLEKHG4B, PLEKHH1, PLEKHM1, PLEKHM2, PLEKHM3, PLEKHO2, PLIN2, PLIN5, PLK3, PLLP, PLOD2, PLPP1, PLPP5, PLRG1, PLSCR4, PLTP, PLXNA1, PLXNA3, PMAIP1, PMEL, PMS2P3, PNMA3, PNP, PNPLA3, PNPLA6, PNPLA7, PNPLA8, POC1B, PODXL, POFUT4, POGK, POGLUT1, POLG, POLR1D, POLR2G, POLR3B, POLR3D, POLR3G, POPDC1-AS1, POPDC3, PPARA (PMID 31533062)
- PPARD, PPARGC1B, PPFIA1, PPFIA4, PPFIBP2, PPID, PPIEL, PPIG, PPIH, PPIP5K2, PPM1A, PPM1D, PPM1H, PPM1L, PPP1R12C, PPP1R13B, PPP1R15B, PPP1R26, PPP1R37, PPP1R3C, PPP1R3E, PPP2R5A, PPP4R2, PPP4R3A, PPP4R3B, PPP5D1P, PRAG1, PRDM10, PRDM8, PRDX4, PREB, PRELID1, PRELID3A, PRH1, PRIMA1, PRKAB2, PRKCB, PRKCE, PRKCH, PRKN, PRKRA, PRKX, PRMT2, PRMT3, PRODH, PROM1, PROM2, PROSER1, PROSER2, PRP4K, PRPF18, PRPF3, PRPF39, PRPF40B, PRPH, PRR22, PRR3, PRRG1, PRSS42P, PRSS50, PRUNE2, PRXL2A, PSAT1, PSIP1, PSMD5, PSPH, PSTK, PTAR1, PTBP2, PTCH1, PTCHD1, PTGDS, PTGER3, PTK2B, PTMAP11, PTOV1-AS1, PTP4A1, PTP4A2, PTPMT1, PTPN12, PTPN13, PTPN2, PTPN23, PTPN9, PTPRG, PTPRH, PTRH2, PUM2, PUS7, PVRIG, PWAR5, PWARSN, PWP2, PXDC1, PXK, PXN-AS1, PYCR1, PYROXD1, QKI, QPCTL, QTMAN, QTRT2, R3HDM2, RAB11FIP5, RAB12, RAB20, RAB22A, RAB23, RAB26, RAB29, RAB2A, RAB2B, RAB32, RAB33A, RAB35, RAB39B, RAB3IL1, RAB3IP, RAB4A, RABEP1, RABGAP1, RABGGTA, RABL2A, RAC1, RAD17, RAD18, RAD23A, RAD54L2, RADIL, RADX, RAI1, RALBP1, RALGAPA2, RALGAPB, RALGPS1, RANBP10, RAP1B, RAP1GDS1, RAP2B, RAP2C, RAPGEF6, RAPGEFL1, RARA, RASA1, RASA2, RASA3, RASGEF1B, RASIP1, RASL10B, RASL11B (PMID 31533062)
- RAVER2, RB1, RB1CC1, RBAK, RBBP5, RBBP8, RBCK1, RBIS, RBKS, RBL2, RBM39, RBM6, RBMXL1, RBP7, RBPJ, RC3H2, RCAN1, RCAN3, RCBTB2, RDH11, RECQL5, REEP1, RELB, RELCH, RELL2, RENBP, RERE, RETREG2, RETREG3, RETSAT, REXO4, RFESD, RFFL, RFNG, RFTN1, RFX3, RFX7, RFXAP, RGL3, RGMB, RGP1, RGS16, RGS19, RGS7BP, RGS9BP, RHBDF2, RHBDL1, RHOA, RHOBTB2, RHOBTB3, RHOD, RHOG, RHOQ, RHOT1, RHPN1, RIGI, RIMKLA, RIMS3, RIOK3, RIPOR1, RITA1, RLF, RMND1, RNF11, RNF114, RNF122, RNF125, RNF126, RNF13, RNF138, RNF144B, RNF149, RNF157, RNF166, RNF167, RNF168, RNF170, RNF185, RNF187, RNF19B, RNF213, RNF216, RNF217, RNF227, RNF24, RNF41, RNGTT, RNMT, RNPC3, ROCK1P1, ROCK2, ROM1, RPA1, RPE, RPF2, RPGR, RPGRIP1L, RPIA, RPL11, RPL12, RPL14, RPL15, RPL18, RPL19P12, RPL24, RPL26, RPL27, RPL29, RPL32, RPL32P3, RPL34, RPL35, RPL35A, RPL36, RPL37, RPL37A, RPL38, RPL39, RPL6, RPL7, RPL8, RPL9, RPLP1, RPP38-DT, RPRD1A, RPS10P7, RPS14, RPS15A, RPS18, RPS21, RPS23, RPS27, RPS27L, RPS29, RPS4X, RPS5, RPS6, RPS6KA2, RPS6KA4, RPS6KA5, RPS6KB1, RPS6KC1, RPS7, RRAGC, RRAGD, RRM2B, RRN3, RRP7BP, RRP9, RSBN1 (PMID 31533062)
- RSL24D1, RTL5, RTN3, RTN4, RUBCN, RUFY1, RUFY3, RUNDC3B, RWDD1, RXRG, RXYLT1, RYBP, RYK, S100A1, SAFB, SALL3, SAMD10, SANBR, SAP30L, SARS1, SART1, SART3, SASH1, SAT1, SATB2, SAV1, SBF1, SBF2, SBNO1, SBNO2, SCAMP1, SCAMP3, SCAND2P, SCARB2, SCARF1, SCARNA17, SCD, SCN3B, SCRG1, SCRIB, SDAD1, SDCBP, SDCBP2, SDE2, SDK2, SEC11C, SEC16A, SEC24B-AS1, SEC24D, SEC61A1, SEC61B, SEC63, SECISBP2, SEH1L, SEL1L, SEL1L3, SELENOF, SELENOI, SELENOS, SEMA3A, SEMA3C, SEMA4F, SEMA6A, SEMA6D, SENP5, SENP6, SENP7, SEPHS2, SEPTIN11, SERAC1, SERPINB8, SERPINE2, SERPINI1, SESN1, SESN2, SESN3, SESTD1, SETD1A, SETD3, SETD5, SETD6, SETD7, SETDB1, SFMBT1, SFT2D1, SFT2D3, SFXN3, SGCD, SGIP1, SGPL1, SGPP1, SGPP2, SGSM1, SGTB, SH2B2, SH2B3, SH2D5, MNMIP1, SH3GLB1, SH3GLB2, SH3KBP1, SH3YL1, SHD, SHISAL1, SHMT2, SIAH2, SIK1, SIN3B, SINHCAF, SIRT1, SIRT5, SIRT7, SKAP2, SKI, SKIC3, SKP1P2, SLAIN1, SLC10A3, SLC10A5, SLC10A7, SLC12A2, SLC12A8, SLC16A10, SLC16A13, SLC16A4, SLC17A5, SLC19A2, SLC1A4, SLC1A5, SLC20A1, SLC22A15, SLC22A23, SLC23A2, SLC24A3, SLC25A16, SLC25A17, SLC25A27, SLC25A30, SLC25A32, SLC25A33, SLC25A36, SLC25A37, SLC25A44, SLC29A1, SLC29A2, SLC2A1, SLC2A1-DT, SLC2A3, SLC2A4, SLC2A6 (PMID 31533062)
- SLC30A1, SLC30A2, SLC33A2, SLC34A3, SLC35B3, SLC35D4, SLC35E1, SLC35E2B, SLC35F6, SLC35G3, SLC35H1, SLC38A1, SLC38A2, SLC38A6, SLC38A7, SLC38A9, SLC39A14, SLC39A3, SLC39A8, SLC3A2, SLC41A2, SLC43A1, SLC45A2, SLC48A1, SLC5A3, SLC60A2, SLC66A3, SLC67A1, SLC6A16, SLC6A17, SLC6A8, SLC6A9, SLC71A1, SLC7A1, SLC7A11, SLC7A2, SLC7A3, SLC7A5, SLC7A5P1, SLC7A5P2, SLC7A6OS, SLC7A8, SLC9A5, SLC9A6, SLC9B2, SLCO2A1, SLCO4C1, SLF2, SLFN5, SLIT3, SLITRK3, SLTM, SMAD2, SMAD6, SMAD7, SMAD9, SMAP1, SMARCA2, SMC3, SMCHD1, SMCO4, SMCR5, SMCR8, SMG1P1, SMIM14, SMIM29, SMOX, SMPD4BP, SMTNL2, SMYD3, SMYD4, SNAPC3, SNAPC5, SNCAIP, SND1, SNHG29, SNHG32, SNHG4, SNORA10, SNORA14B, SNORA16A, SNORA17B, SNORA21, SNORA33, SNORA55, SNORA62, SNORA65, SNORA69, SNORA70F, SNORA71C, SNRNP35, SNRPB, SNTB1, SNW1, SNX13, SNX19, SNX25, SNX27, SNX30, SNX4, SOCS2, SOCS5, SOD2-OT1, SOS2, SOWAHC, SOX8, SP4, SPAG8, SPAG9, SPAST, SPATA18, SPATA2, SPATS2L, SPDYE7P, SPG21, SPIN3, SPIRE1, SPNS1, SPNS2, SPPL2A, SPPL3, SPRED1, SPRED2, SPRY2, SPTBN5, SPTLC1, SQLE, SRBD1, SREBF1, SREBF2, SRFBP1, SRGAP1, SRP72, SRRM2, SRRM5, SRSF4, SRXN1, SS18L1, SSBP2, SSBP4, SSPOP, SSRP1, SSU72, ST3GAL3, ST3GAL4, ST3GAL5, ST8SIA2, STAM2, STARD10, STARD3 (PMID 31533062)
- STARD5, STARD7, STC1, STC2, STEEP1, STIM1, STK10, STK24, STK25, STK33, STK35, STK38L, STK4, STK40, STOML1, STRADB, STRIP1, STRIT1, STT3A, STUB1, STX11, STX16, STX1A, STX5, STX7, STX8, STXBP1, STXBP6, SUCO, SULT1A1, SUMF1, SURF1, SURF6, SUZ12, SUZ12P1, SV2A, SYBU, SYMPK, SYN2, SYNE3, SYNGR1, SYNJ2, SYNPR, SYS1, SYT11, SYT15, SYTL1, TAB2, TAB3, TADA2B, TAF1C, TAF3, TAF4B, TAF5, TAFAZZIN, TANGO2, TAPBPL, TARS1, TAS1R3, TAS2R14, TAS2R19, TAX1BP1, TBC1D10B, TBC1D20, TBC1D22B, TBC1D23, TBC1D24, TBC1D2B, TBC1D30, TBC1D4, TBC1D5, TBC1D8B, TBCCD1, TBKBP1, TBL1X, TBL3, TBP, FYRD1, TBX3, TBX5-AS1, TCEA1, TCEA2, TCEAL2, TCP10L, TCP11L2, TDRKH, TEAD1, TEAD4, TECPR1, TECPR2, TECR, TEF, TENM2, TENM4, TENT4A, TENT5C, TERF1, TES, TESC, TESK1, TESK2, TET3, TEX264, TEX30, TFAM, TFAP4, TFB1M, TFRC, TGDS, TGFA, TGFB2, TGFBR1, THADA, THAP11, THAP12, THAP6, THAP7, THAP8, THAP9-AS1, THBS3, THOC2, THOC6, THRA, THRAP3, THRB, THSD4, THSD7A, TIAL1, TIGD2, TIGD6, TIMM44, TIMM9, TIMP2, TJP2, TKT, TLCD2, TLCD3A, TLE1, TLN2, TM6SF1, TMA16, TMBIM6, TMCC2, TMED10P1, TMED2, TMEFF1, TMEM108, TMEM116, TMEM120B, TMEM123 (PMID 31533062)
- TMEM131L, TMEM134, TMEM135, TMEM138, TMEM143, TMEM161B, TMEM161B-DT, TMEM163, TMEM170B, TMEM175, TMEM181, TMEM184A, TMEM186, TMEM191B, TMEM192, TMEM200C, TMEM201, TMEM203, TMEM209, TMEM221, TMEM229B, TMEM232, TMEM242, TMEM248, TMEM25, TMEM254, TMEM260, TMEM267, TMEM268, TMEM38B, TMEM41A, TMEM41B, TMEM47, TMEM52, TMEM63C, TMEM68, TMEM74, TMEM80, TMEM9, TMEM97, TMF1, TMIE, TMTC2, TNFAIP3, TNFAIP8, TNFRSF10A, TNFRSF10B, TNFRSF10D, TNFRSF25, TNIP1, TNIP2, TNK2, TNKS, CNOT12, TNKS2, TNPO1, TNRC6B, TOB1-AS1, TOGARAM1, TOLLIP, TOP1MT, TOP6BL, TOR1AIP1, TOR2A, TOX, TP53INP1, TPCN1, TPD52, TPD52L1, TPM1, TPP1, TPT1, TPT1-AS1, TPTEP2, TRABD2B, TRAK2, TRIB3, TRIM11, TRIM2, TRIM56, TRIM62, TRIM73, TRIP12, TRIT1, TRMT1, TRMT10B, TRMT11, TRMT112, TRMT2A, TRMT44, TRMT5, TRMT6, TRMT61A, TRPC1, TRPM7, TRRAP, TSC22D1, TSC22D3, TSEN15, TSEN34, TSEN54, TSPAN11, TSPAN17, TSPAN2, TSPAN9, TSR1, TSR3, TSSK1B, TSTD2, TSTD3P, TTBK1, TTBK2, TTC13, TTC17, TTC21A, TTC39B, TTC39C, TTC5, TTC7B, TTLL1, TTLL3, TTLL4, TTN, TTYH3, TUBA8, TUBB2A, TUBB2B, TUBE1, TUBGCP3, TULP3, TUSC2, TUT4, TVP23B, TVP23C, TWF1, TWNK, TXLNA, TXLNG, TXN, TXNDC12, TYW5, U2AF1L4, U2SURP, UAP1, UAP1L1, UBA2, UBAC2, UBE2D2, UBE2D4, UBE2E2 (PMID 31533062)
- UBE2F, UBE2M, UBE2Q2P2, UBE2V2, UBE3B, UBE3C, UBE3D, UBE4A, UBN2, UBOX5, UBQLN1, UBQLN4, UBQLNL, UBXN1, UBXN7, UCHL1, UCN, UCP2, UFM1, UFSP1, ULBP1, ULK3, UNC119, UNC13B, UNC5B, UNC5CL, UNC5D, UNC79, UNK, UPF2, UPF3A, URB1, URI1, USF2, USP12, USP18, USP24, USP25, USP31, USP34, USP36, USP38, USP40, USP45, USP51, USP7, USPL1, UST, UTP15, UTP18, UTP23, UTP25, UVSSA, VAPA, VAT1, VCAN, VDR, VEGFA, VEGFB, VEGFC, VEPH1, VLDLR, VMA22, VPREB3, VPS11, VPS26C, VPS35, VPS36, VPS37A, VPS53, VPS54, VPS8, VSIR, VTI1A, WARS1, WASH3P, WASHC1, WASHC2A, WASHC4, WASHC5, WDFY1, WDFY2, WDPCP, WDR11, WDR18, WDR24, WDR25, WDR26, WDR27, WDR35, WDR36, WDR43, WDR45, WDR45B, WDR48, WDR53, WDR55, WDR81, WDSUB1, WHAMM, WNK2, WNT11, WRAP73, WRNIP1, WTAP, WWOX, XBP1, XPO5, XPO6, XPOT, XRN1, XRN2, YAP1, YARS1, YBEY, YDJC, YEATS2, YIPF4, YJU2, YJU2B, YRDC, YTHDF1, YWHAB, YWHAZ, YY1, ZBED3-AS1, ZBTB11, ZBTB18, ZBTB2, ZBTB20, ZBTB21, ZBTB25, ZBTB44, ZBTB48, ZBTB49, TSLIG1, ZC3H10, ZC3H12C, ZC3H18, ZC3H6, ZCCHC18, ZCCHC7, ZCCHC9, ZCWPW1, ZCWPW2, ZDHHC1, ZDHHC13, ZDHHC14, ZDHHC2, ZDHHC4 (PMID 31533062)
- ZDHHC8, ZDHHC9, ZEB2, ZER1, ZFAND1, ZFAND2B, ZFAND3, ZFAND4, ZFAND5, ZFAT, ZFP1, ZFP28, ZFP64, ZFP69B, ZFP90, ZFP91, ZFPL1, ZFTA, ZFX, ZFYVE28, ZFYVE9, ZGLP1, ZGRF1, ZIK1, ZMAT1, ZMAT3, ZMAT4, ZMYM5, ZMYND19, ZNF124, ZNF133, ZNF135, ZNF136, ZNF141, ZNF160, ZNF175, ZNF19, ZNF195, ZNF2, ZNF202, ZNF204P, ZNF213, ZNF232, ZNF236, ZNF25, ZNF251, ZNF252P, ZNF26, ZNF268, ZNF271P, ZNF274, ZNF275, ZNF276, ZNF277, ZNF280B, ZNF281, ZNF292, ZNF317, ZNF319, ZNF32, ZNF322, ZNF324, ZNF333, ZNF335, ZNF33A, ZNF33B, ZNF345, ZNF347, ZNF354B, ZNF354C, ZNF37A, ZNF384, ZNF41, ZNF410, ZNF416, ZNF418, ZNF419, ZNF425, ZNF430, ZNF436-AS1, ZNF460, ZNF468, ZNF470, ZNF490, ZNF493, ZNF503, ZNF511, ZNF517, ZNF524, ZNF525, ZNF526, ZNF528, ZNF547, ZNF550, ZNF558, ZNF565, ZNF568, ZNF571, ZNF581, ZNF583, ZNF592, ZNF598, ZNF600, ZNF607, ZNF620, ZNF623, ZNF624, ZNF627, ZNF641, ZNF654, ZNF655, ZNF664, ZNF665, ZNF674, ZNF677, ZNF699, ZNF70, ZNF703, ZNF717, ZNF721, ZNF740, ZNF767P, ZNF768, ZNF77, ZNF773, ZNF774, ZNF777, ZNF780A, ZNF780B, ZNF79, ZNF799, ZNF800, ZNF805, ZNF81, ZNF837, ZNF84, ZNF841, ZNF843, ZNF853, ZNF880, ZNHIT6, ZRANB1, ZSCAN18, ZSCAN25, ZSCAN29, ZUP1, ZXDA, ZXDB, ZXDC, ZZEF1 (PMID 31533062)
- ZZZ3 (PMID 31533062)
- CTNNB1, NANOG, SMO (PMID 25605917)
- FADS2, HMGCS1 (PMID 23707608)
- CYP1A1 (PMID 23288144)

Sunitinib results in decreased expression of mRNA:
- A2M, A4GALT, AAAS, AADAT, AAMDC, AASS, LMTK1, ABAT, ABCA1, ABCA8, ABCB8, ABCC6, ABCC6P1, ABCD1, ABCG4, ABHD11, ABHD17B, ABHD2, ABTB1, ACAA2, ACACB, ACAD9, ACADL, ACADS, ACBD7, ACE, ACE2, ACO2, ACOT13, ACOT7, ACOT9, ACOX2, ACTA1, ACTA2, ACTC1, ACTL10, ACTN2, ACTN3, ACTN4, ACTRT3, ACYP1, ADA, ADAM11, ADAM19, ADAM22, ADAMTS1, ADAMTS10, ADAMTS12, ADAMTS3, ADAMTS7, ADAMTS9, ADAMTSL1, ADAMTSL2, ADAMTSL4, ADAMTSL5, ADAP1, ADARB2, ADCY1, ADCY5, ADGRB2, ADGRG6, ADGRL3, ADGRL4, ADI1, ADORA1, ADPRH, ADPRHL1, ADRM1, AFF1-AS1, AFG1L, AFMID, AGA, AGAP7P, AGBL5, AGFG2, AGT, AIF1L, AIFM2, AIG1, AK3, AKAP13, AKAP5, AKAP6, AKAP8L, AKIP1, AKR1B1, AKR1C1, AKT1S1, ALDH18A1, ALDH3A2, ALDH4A1, ALDH5A1, ALDH7A1, ALDH9A1, ALG12, ALG14, ALKBH4, ALKBH6, ALMS1, ALYREF, AMHR2, AMMECR1, AMPD2, AMT, ANAPC10, ANAPC2, ANGPTL2, ANK1, ANKRD1, ANKRD33B, ANKRD42, ANKRD46, ANKRD50, ANKRD6, ANKRD63, ANLN, ANO4, ANP32A, ANP32CP, ANP32E, ANTXR1, ANXA1, ANXA6, AP2M1, AP2S1, APBB1, APCDD1, APOA1, APOBEC2, APOBEC3B, APOBEC3C, APOE, APOO, AQP1, AQP10, AR, ARF3, ARHGAP11A, ARHGAP17, ARHGAP18, ARHGAP19, ARHGAP24, ARHGAP27, ARHGAP33, ARHGAP4, ARHGAP45, ARHGAP6, ARHGDIA, ARHGDIB, ARHGDIG (PMID 31533062)
- ARHGEF26, ARHGEF3, ARHGEF39, ARHGEF4, ARHGEF40, ARHGEF6, ARID2, ARID4A, ARID5A, ARL6IP1, ARMCX1, ARMCX2, ARMCX3, ARMCX6, ARMH4, ARPC1B, ARPIN, ARSG, ARSJ, ART5, ARVCF, AS3MT, ASAP3, ASB16, ASF1A, ASF1B, ASH1L-AS1, ASMTL, ASPH, ASPM, ASRGL1, ATAD2, ATAD5, ATAT1, ATF7IP, ATG4A, ATL1, ATOSB, ATP1A2, ATP1B2, ATP1B4, ATP2B2, ATP2B4, ATP2C1, ATP5F1C, ATP5F1D, ATP5F1E, ATP5MC1, ATP5MG, ATP5PB, ATP5PF, ATP6V1G2, ATP8A1, ATP8B3, ATPAF1, ATRIP, ATRX, ATXN1, AUH, AUNIP, AURKA, AURKB, AVIL, AXL, AZIN1, B3GALT2, B3GALT4, B3GAT3, B3GNT2, B3GNT5, B4GALNT4, B4GAT1, BAHCC1, BAMBI, BBS12, BBS5, BCAP29, BCAS3, BCHE, BCL11A, BCL2L12, BCL2L2, BCL6, BCL7A, BCL7C, BCL9, BCO2, BCORL1, BCS1L, BDH1, BDH2, BEND3, BEND5, BEST3, BEX1, BEX3, BFSP1, BGLAP, BIK, BIRC5, BLM, BLMH, BLVRA, BMAL2, BMERB1, BMP1, BMP5, BMS1P1, BOC, BOLA1, BOLA3, BORA, BORCS7, BPGM, BPHL, BPNT1, BRCA2, BRCC3, BRF2, BRINP3, BRIP1, BRSK1, BSCL2, BSN, BST2, BTBD8, BTF3, BTG3, BUB1, BUB1B, BZW2, C10orf67, C10orf71, C11orf52, C11orf96, C12orf75, C14orf180, C15orf62, C16orf86, C19orf12, C19orf25, C1orf226, C1orf54, C1orf56, C1QL1, C1QTNF12, C1R, C1S, C21orf58, C22orf23 (PMID 31533062)
- C22orf39, C2CD4D-AS1, C2orf69, MISO1, C3orf70, C4orf33, C4orf46, C5, C5orf34, C5orf46, C7, C9orf85, CA14, CA2, CAB39L, CACNA1C, CACNB2, CADM4, CADPS, CAHM, CALCOCO1, CALCOCO2, CALD1, CALR, CAMK1, CAMK2B, CAMK2D, CAP2, CAPN3, CAPN5, CAPNS1, CARD8, CARS2, CASP6, CASQ1, CASQ2, CASTOR1, CATSPER3, CAV2, CAV3, CAVIN1, CAVIN2, CAVIN3, CAVIN4, CBFA2T3, CBX1, CBX5, CC2D2A, CCAR1, CCDC102A, CCDC107, CCDC122, CCDC134, CCDC138, CCDC14, CCDC150, CCDC159, CCDC160, CCDC169, CCDC18, CCDC28B, CCDC34, CCDC74A, CCDC87, CCDC88A, CCDC9B, CCHCR1, CCNA1, CCNA2, CCNB1, CCNB2, CCNB3, CCNE2, CCNF, CCNJL, CCP110, CCSAP, CCT6A3P, CD151, CD248, CD320, CD36, CD58, CD83, CD9, CDC20, CDC25A, CDC25B, CDC25C, CDC42BPG, CDC42EP3, CDC42EP4, CDC45, CDC6, CDC7, CDCA2, CDCA3, CDCA5, CDCA8, CDH10, CDH11, CDH12, CDH24, CDH3, CDH8, CDK1, CDK19, CDK2, CDK5, CDKL1, XTBD1, CDKN2B, CDKN2C, CDKN2D, CDKN3, CDO1, CDPF1, CDT1, CEBPA-DT, CEL, CENPA, CENPC, CENPE, CENPF, CENPH, CENPI, CENPK, CENPL, CENPM, CENPN, CENPO, CENPP, CENPQ, CENPT, CENPU, CENPVL2, CENPW, CENPX, CEP120, CEP126, CEP128, CEP135, CEP15, CEP152, CEP162, CEP19, CEP295, CEP41, CEP43, CEP55 (PMID 31533062)
- CEP57L1, CEP70, CEP76, CEP78, CEP97, CFAP184, CFAP299, CFDP1, CGREF1, CHAC2, CHAF1A, CHAF1B, CHD3, CHD7, CHDH, CHEK1, CHEK2, CHIC1, CHMP4B, CHN2, CHPF, CHRM2, CHRNA3, CHRNA5, CHRNB1, CHST14, CHST6, CHSY3, CHURC1, CIB1, CIBAR1, CIMAP3, CIP2A, CIRBP, CITED4, CKAP2, CKAP2L, CKB, CKMT2, CKS1B, CKS2, CLCN2, CLCN5, CLEC2D, CLN3, CLSPN, CLSTN3, CLU, CLUHP3, CMBL, CMC2, CNIH2, CNN1, CNN3, CNOT11, CNP, CNPY4, CNTFR, CNTN1, CNTN5, CNTNAP1, CNTRL, CNTROB, COA7, COA8, COBL, COCH, COL12A1, COL14A1, COL18A1, COL1A2, COL27A1, COL3A1, COL4A1, COL4A5, COL4A6, COL5A2, COL6A1, COL6A2, COL8A1, COL9A1, COLGALT1, COLQ, COMMD1, COMMD4, COPE, COPZ2, COQ2, COQ3, CORIN, CORO2B, CORO6, COTL1, COX11, COX18, COX7A2, CPA4, CPAP, CPE, CPLX1, CPNE2, CPNE5, CPS1, CPT2, CPXM1, CRABP2, CRACD, CRB2, CRB3, CREB3L4, CRELD1, CRELD2, CRIP1, CRIPTO, CRMP1, CROCCP3, CRTAC1, CRYL1, CRYZ, CSDC2, CSDE1, CSE1L, CSF2RA, CSNK1G1, CSPG4, CSPG5, CSRNP3, CSRP1, CSRP2, CSRP3, CST3, CSTF2T, CTBS, CTNNA3, CTNND1, CTSC, CTSH, CTSL, CTSO, CTSV, CTSZ, CTTNBP2NL, CTU1, CUBN, CUL2, CX3CL1, CXADR, CXCR4, CXXC1, CXXC4 (PMID 31533062)
- CYB561A3, CYB561D1, CYB5D2, CYB5R1, CYB5R2, CYBA, CYGB, CYP11A1, CYP1B1, CYP26B1, CYP27A1, CYP7B1, CYTH2, CYYR1, D2HGDH, DAAM1, DAAM2, DAB1, DAB2, DACT1, DACT3, DAGLA, DAND5, DAPK1, DARS2, DBF4, DBF4B, DBNDD1, DCBLD2, DCHS1, DCLK2, DCTN1, DCTN3, DCTPP1, DDAH2, DDIAS, DDIT4L, DDX11, DDX12P, DEAF1, DECR1, DECR2, DENND1C, DENND2B, DENND2C, DENND4A, DENND5A, DENND6B, DEPDC1, DEPDC1B, DEPDC4, DEPDC7, DERA, DES, DFFA, DGKA, DGKI, DGKK, DHFR, DHPS, DHRS7C, DHX29, DHX30, DHX57, DIAPH1, DIAPH2, DIAPH3, DIPK1A, DIRAS3, DIS3L2, DIXDC1, DKK3, DKKL1, DLG2, DLG4, DLGAP5, DLK1, DLK2, DMAC1, DMAC2, DMPK, DMTN, DNAAF10, DNAAF11, DNAAF2, DNAAF3, DNAI3, DNAJA4, DNAJB2, DNAJB5, DNAJC15, DNAJC17, DNAJC6, DNAJC9, DNALI1, DNER, DNM1, DNMBP, DOC2GP, DOCK5, DOK1, DOK4, DOK6, DOK7, DONSON, DPF1, DPP3, DPY19L2P1, DPY19L4, DPYSL3, DPYSL5, DRAXIN, DRC11, DRC8, DRC9, DRD1, DRP2, DSCC1, DSN1, DSP, DTL, DTX3, DTX3L, DTX4, DTYMK, DUSP10, DUSP13B, DUSP16, DUSP23, DUSP26, DUSP3, DUSP5, DUT, DYNC1I1, DYNC2I2, DYNLT1, DZIP1, DZIP3, E2F2, E2F7, E2F8, EBLN2, ECEL1, ECH1, ECHDC2, ECHS1, ECI2, ECM1, ECT2, EDA (PMID 31533062)
